Pathway figure: Conceptual diagram of metabolism-epigenetic interactions in thyroid cancer (TC)
Paper: The molecular mechanisms and potential therapeutic implications of the crosstalk between DNA methylation and metabolic reprogramming in thyroid cancer. Tianying Zhang, et al. Cell Death Discov. 2026;12(NA). PMC12966297, F3
Candidate Homo sapiens genes, from OCR of the figure and alias matching: IDH1, SHMT2, PTEN, CDH1, METTL16, FASN, TSHR, CTNNB1, LDHA, PGK1
Candidate Mus musculus genes, from OCR of the figure and alias matching: Idh1, Shmt2, Pten, Cdh1, Mettl16, Fasn, Tshr, Ctnnb1, Ldha, Pgk1, gs, Gs

Caption: This schematic illustrates the bidirectional, self-reinforcing oncogenic cycle between metabolic reprogramming and DNA methylation in thyroid cancer. Top: Reprogramming of glucose, lipid, and amino acid metabolism changes the levels of key metabolites (e.g., SAM, α-KG, D-2-HG) that regulate the activity of DNMT and TET, thereby inducing hypermethylation in the promoter regions of tumor suppressor genes (e.g., RASSF1A, PTEN). Bottom: The resulting abnormal DNA methylation silences or activates specific genes (such as FAM111B, METTL16, FASN), thereby regulating signaling pathways (such as Wnt/β-catenin, mTORC1), and systemically enhancing tumor-promoting metabolic phenotypes, including glycolysis, lipid synthesis, and glutamine metabolism. This interactive cycle jointly promotes TC development and treatment resistance. Red and green arrows represent up-regulation/promotion and down-regulation/inhibition, respectively. Data Source:[20, 21, 30, 35, 55, 66–69, 71–90, 92, 93]. Created with BioRender.com
